Escherichia coli serotype O:117 O antigen biosynthesis (MetaCyc pathway; reactions matched in BKMS-react)

- UDP-N-acetylglucosamine-undecaprenyl-phosphate N-acetylglucosaminephosphotransferase (EC 2.7.8.33) [Escherichia coli K-12 wecA; Bacillus subtilis subsp. subtilis str. 168 tagO]: UDP-N-acetyl-alpha-D-glucosamine + ditrans,octacis-undecaprenyl phosphate = UMP + N-acetyl-alpha-D-glucosaminyl-diphospho-ditrans,octacis-undecaprenol
   note: natural substrates
   ids: KEGG R08856; MetaCyc GLCNACPTRANS-RXN; BRENDA BR49478
-  (EC 2.4.1.M15): UDP-alpha-D-galactose + alpha-D-GalNAc-PP-Und = beta-D-Gal-(1rarr3)-alpha-D-GalNAc-PP-Und + UDP + H+
   note: natural substrates
   ids: MetaCyc RXN-15659
-  (EC 2.4.1): UDP-alpha-D-glucose + beta-D-Gal-(1rarr3)-alpha-D-GalNAc-PP-Und = UDP + alpha-D-Glcl-(1rarr4)-beta-D-Gal-(1rarr3)-alpha-D-GalNAc-diphospho-ditrans,octacis-undecaprenol + H+
   note: natural substrates
   ids: MetaCyc RXN-22130
-  (EC 2.4.1): dTDP-beta-L-rhamnose + alpha-D-Glcl-(1rarr4)-beta-D-Gal-(1rarr3)-alpha-D-GalNAc-diphospho-ditrans,octacis-undecaprenol = alpha-L-Rha-(1rarr4)-alpha-D-Glc-(1rarr4)-beta-D-Gal-(1rarr3)-GalNAc-PP-Und + dTDP + H+
   note: natural substrates
   ids: MetaCyc RXN-22131
-  (EC 2.4.1): UDP-N-acetyl-alpha-D-galactosamine + alpha-L-Rha-(1rarr4)-alpha-D-Glc-(1rarr4)-beta-D-Gal-(1rarr3)-GalNAc-PP-Und = UDP + beta-D-GalNAc-(1rarr3)-alpha-L-Rha-(1rarr4)-alpha-D-Glc-(1rarr4)-beta-D-Gal-(1rarr3)-GalNAc-PP-Und + H+
   note: natural substrates
   ids: MetaCyc RXN-22132
- N-acetyl-alpha-D-glucosaminyl-diphospho-ditrans,octacis-undecaprenol 4-epimerase (EC 5.1.3.26): N-acetyl-alpha-D-glucosaminyl-diphospho-ditrans,octacis-undecaprenol = N-acetyl-alpha-D-galactosaminyl-diphospho-ditrans,octacis-undecaprenol
   note: natural substrates
   ids: MetaCyc RXN-14572; BRENDA BR50723
- no enzyme assigned: beta-D-GalNAc-(1rarr3)-alpha-L-Rha-(1rarr4)-alpha-D-Glc-(1rarr4)-beta-D-Gal-(1rarr3)-GalNAc-PP-Und + H+ = beta-D-GalNAc-(1rarr3)-alpha-L-Rha-(1rarr4)-alpha-D-Glc-(1rarr4)-beta-D-Gal-(1rarr3)-GalNAc-PP-Und + H+
   note: natural substrates
   ids: MetaCyc RXN-22133
-  (EC 2.4.99): beta-D-GalNAc-(1rarr3)-alpha-L-Rha-(1rarr4)-alpha-D-Glc-(1rarr4)-beta-D-Gal-(1rarr3)-GalNAc-PP-Und = Escherichia coli serotype O:117 O antigen + di-trans,octa-cis-undecaprenyl diphosphate + H+
   note: natural substrates, protein
   ids: MetaCyc RXN-22134
Gene names in square brackets are Swiss-Prot proteins with that EC number.